An enzyme

[Reaction]
  3-hydroxybenzoate + NADPH + H+ + O2 = 3,4-dihydroxybenzoate + NADP+ + H2O

[Reactions in KEGG]
  3-Hydroxybenzoate + Oxygen + NADPH + H+ <=> 3,4-Dihydroxybenzoate + NADP+ + H2O (R01628)

[Substrates]
  3-hydroxybenzoate; NADPH; H+; O2

[Products]
  3,4-dihydroxybenzoate; NADP+; H2O

[Pathways]
  Benzoate degradation (map00362)
  Polycyclic aromatic hydrocarbon degradation (map00624)
  Microbial metabolism in diverse environments (map01120)

Name of this enzyme: 3-hydroxybenzoate 4-monooxygenase
EC 1.14.13.23
Class: Oxidoreductases > Acting on paired donors, with incorporation or reduction of molecular oxygen > With NADH or NADPH as one donor, and incorporation of one atom of oxygen into the other donor
Systematic name: 3-hydroxybenzoate,NADPH:oxygen oxidoreductase (4-hydroxylating)
Also called: 3-hydroxybenzoate 4-hydroxylase

[Comment]
  A flavoprotein (FAD). Acts also on a number of analogues of 3-hydroxybenzoate substituted in the 2, 4, 5 and 6 positions.

[Orthologs]
  3-hydroxybenzoate 4-monooxygenase (mobA, K19065)

[History]
  EC 1.14.13.23 created 1972 as EC 1.14.99.13, transferred 1984 to EC 1.14.13.23

[References]
  Michalover JL et al. 3-Hydroxybenzoate 4-hydroxylase from Pseudomonas testosteroni. Biochem Biophys Res Commun 55:888-96 (1973) PMID:4148586
  Premkumar R et al. m-Hydroxybenzoic acid 4-hydroxylase from Aspergillus niger. Can J Biochem 47:825-7 (1969) PMID:4390252
